N3-Metyladenine
KEGG compound C05026

[Properties]
  Formula: C6H9N5
  Exact mass: 151.0858
  Mol weight: 151.1692

[Cross-references]
  PubChem: 7498
  ChEBI: 7383
  NIKKAJI: J2.754.594G
